Organism: Mus musculus

Ligands in cell-cell communication lists:
- F2 (Prothrombin): listed by Cain 2020, CellTalkDB, Ding 2016, LIANA mouse consensus, NicheNet v1, OmniPath ligrecextra, Skelly 2018, Yuzwa 2016; predicted; PMID 11487023
- Col2a1 (Collagen alpha-1(II) chain): listed by Cain 2020, CellTalkDB, Ding 2016, LIANA mouse consensus, NicheNet v1, OmniPath ligrecextra, Skelly 2018; predicted; stimulation; PMID 7520045, 10772239
- Fga (Fibrinogen alpha chain): listed by Cain 2020, CellTalkDB, ConnectomeDB2025, LIANA mouse consensus, NicheNet v1, OmniPath ligrecextra, Skelly 2018; predicted; PMID 11460491, 23551977, 15031111, 11011154
- Fgg (Fibrinogen gamma chain): listed by Cain 2020, CellTalkDB, ConnectomeDB2025, LIANA mouse consensus, OmniPath ligrecextra, Skelly 2018; PMID 2018974, 15031111, 15378069, 18710925, 23551977, 26631735, 1864844, 28277676
- Fn1 (Fibronectin): listed by Cain 2020, CellTalkDB, ConnectomeDB2025, NicheNet v1, OmniPath ligrecextra, Skelly 2018; inferred from the human pair; stimulation; PMID 8663002, 15031111, 26631735
- Icam4 (Intercellular adhesion molecule 4): listed by Cain 2020, ConnectomeDB2025, LIANA mouse consensus, NicheNet v1, OmniPath ligrecextra, Skelly 2018; inferred from the human pair; stimulation; PMID 15355350
- Calr (Calreticulin): listed by Cain 2020, LIANA mouse consensus, NicheNet v1, OmniPath ligrecextra, Skelly 2018; predicted; PMID 14985176
- Fgb (Fibrinogen beta chain): listed by Cain 2020, ConnectomeDB2025, LIANA mouse consensus, OmniPath ligrecextra, Skelly 2018; PMID 15031111, 23551977, 2018974, 26631735
- Vtn (Vitronectin): listed by Cain 2020, ConnectomeDB2025, NicheNet v1, OmniPath ligrecextra, Skelly 2018; inferred from the human pair; stimulation; PMID 1692034
- Vwf (von Willebrand factor): listed by Cain 2020, CellTalkDB, ConnectomeDB2025, NicheNet v1, Skelly 2018; inferred from the human pair; PMID 20539912, 1737795
- Col1a2 (Collagen alpha-2(I) chain): listed by Cain 2020, LIANA mouse consensus, OmniPath ligrecextra, Skelly 2018; stimulation; PMID 11359786
- Thbs1 (Thrombospondin-1): listed by Cain 2020, ConnectomeDB2025, NicheNet v1, Skelly 2018; inferred from the human pair; predicted; PMID 9169439
- L1cam (Neural cell adhesion molecule L1): listed by ConnectomeDB2025, NicheNet v1; inferred from the human pair; predicted; PMID 9396761
- Reln (Reelin): listed by CellTalkDB, ConnectomeDB2025; PMID 28943410
- Cd40lg (CD40 ligand): listed by ConnectomeDB2025; inferred from the human pair; PMID 11875495, 22461623
- Comp (Cartilage oligomeric matrix protein): listed by NicheNet v1
- E9QPU1: listed by OmniPath ligrecextra; stimulation; PMID 31035301, 1737795, 30305279
- Fbln2 (Fibulin-2): listed by ConnectomeDB2025; inferred from the human pair; PMID 7543056
- Q80YQ1: listed by OmniPath ligrecextra; stimulation; PMID 2478219, 9169439
- Tnfsf11 (Tumor necrosis factor ligand superfamily member 11): listed by CellTalkDB; PMID 27010197

Receptor: Itga2b
Protein name: Integrin alpha-IIb